Reaction: a reduced two electron carrier + O2 + 5-methoxy-2-methyl-3-(all-trans-hexaprenyl)benzene-1,4-diol = 3-demethylubiquinol-6 + Acceptor + H2O
Not balanced or not checked.

The same reaction in each source database:
- MetaCyc: 2-all-trans-hexaprenyl-6-methoxy-3-methyl-1,4-benzoquinol + dioxygen + a reduced two electron carrier => 3-demethylubiquinol-6 + H2O + an oxidized electron carrier
- ModelSEED: O2 + 2-hexaprenyl-3-methyl-6-methoxy-1,4-benzoquinol + Donor-H2 = H2O + 2-hexaprenyl-3-methyl-5-hydroxy-6-methoxy-1,4-benzoquinol + Acceptor

Names: RXN3O-75.c; 3-demethoxyubiquinol 3-hydroxylase
EC numbers: 1.14.-.-; 1.14.99.60 (3-demethoxyubiquinol 3-hydroxylase)
Source identifiers: MetaCyc RXN3O-75, ModelSEED rxn26751
MetaNetX MNXR123648
